Reaction: 2-Pyrroline-2-carboxyl-[pcp] <-> Pyrrole-2-carboxyl-[pcp] (SABIO-RK)